Drug: Tiagabine (INN)
KEGG drug D08588
Also called: Gabitril (TN)

[Properties]
- Formula: C20H25NO2S2
- Exact mass: 375.1327
- Mol weight: 375.55

[Efficacy]
- Anticonvulsant, Antiepileptic

[Targets]
- SLC6A1 (GAT1)

[Pathways of the targets]
- GABAergic synapse (hsa04727)

[Class]
- Neuropsychiatric agent
- DG03199  Antiepileptic agent
- DG02037  GABA mimetic antiepileptic

[Classification]
- Anatomical Therapeutic Chemical (ATC) classification > N NERVOUS SYSTEM > N03 ANTIEPILEPTICS > N03A ANTIEPILEPTICS > N03AG Fatty acid derivatives > N03AG06 Tiagabine
- Drug groups > Neuropsychiatric agent > DG03199  Antiepileptic agent > DG02037  GABA mimetic antiepileptic > DG00850  Tiagabine
- Target-based classification of drugs > Transporters > Solute carrier family > SLC6 > SLC6A1 (GAT1)

[Comment]
- Same as: C07503
- ATC code: N03AG06
- Chemical structure group: DG00850
- Product (DG00850): D02097<US>

[Cross-references]
- CAS: 115103-54-3
- PubChem: 96025272
- PDB-CCD: TGI[PDBj]
- LigandBox: D08588
- NIKKAJI: J390.632I
